Candidate Homo sapiens genes, from OCR of the figure and alias matching: SOCS3, STAT3, CAMKK2, MTOR, GAP43, PINK1, PAK5, SNPH

Caption: Signaling pathways for axonal regeneration within neurons. A-D: Signaling pathways that promote mitochondrial energy metabolism in axonal regeneration. E-G: Signaling pathways that promote mitochondrial transport in axon regeneration. H-J: Signaling pathways promoting mitophagy, anti-inflammatory and anti-oxidative stress in axonal regeneration. (A) Following SCI, injury triggers Ca2+ influx into neurons, activating the CaMKK2/AMPK signaling pathway. This activation leads to an increase in mitochondrial abundance and enhances ATP synthesis function. (B) Injury-induced Ca2+ influx elevates intraneuronal Ca2+ concentration, activating the cAMP/PKA signaling pathway. Subsequently, this pathway triggers the downstream DLK/CEBP-1 signaling cascade, promoting mitochondrial replication and the synthesis of axon growth-associated proteins. (C) Activation of the PI3K/AKT/mTOR signaling pathway facilitates the synthesis of axon growth-related proteins like GAP43 and p-S6 in neurons. This activation synergizes with the cAMP/PKA/DLK signaling pathway to further support axonal regeneration. (D) Activation of the JAKA/STAT3 signaling pathway in mitochondria during mitochondrial replication inhibits SOCS3 from functioning. (E) SNPH plays a crucial role in mitochondrial anchoring, maintaining their fixed position within neurons. Following neuronal injury, the PI3K/AKT/PAK5 signaling pathway is activated to release mitochondrial anchorage, facilitating their trafficking toward the axon terminals. This process promotes the substitution of damaged mitochondria with functionally intact ones, ensuring the requisite energy supply for axonal regeneration. (F) and (G) The collaboration between the PARKIN/MIRO1 phase and the cAMP/PKA signaling pathway synergistically enhances mitochondrial trafficking towards axon terminals in neurons. (H) Following neuronal injury, calcium influx activates the CaMKK2/AMPK/mTOR signaling pathway, regulating inflammatory responses and suppressing the expression of inhibitory cytokines IL-1, IL-6, and TNF-α. (I) Neuronal injury triggers the activation of the PI3K/AKT/mTOR signaling pathway, facilitating mitochondrial clearance of intra-neuronal ROS to counteract oxidative stress. (J) Neuronal injury induces activation of the PINK/PARKIN/MIRO1 signaling pathway, which promotes mitophagy, eliminates dysfunctional mitochondria, and creates a conducive environment for axonal regeneration
Paper: Mitochondrial dynamics reveal potential to facilitate axonal regeneration after spinal cord injury. Kaixuan Wang, et al. J Transl Med. 2025;23(NA). PMC12131810, F5
Pathway figure: Signaling pathways for axonal regeneration within neurons
